Organism: not recorded
EC: 2.3.1.181

Reactions catalysed
Lipoyl-ACP + a [lipoyl-carrier protein]-L-lysine => Protein N6-(lipoyl)lysine + [Acyl-carrier protein]
Octanoyl-[acyl-carrier protein]  + a [lipoyl-carrier protein]-L-lysine => Protein N6-(octanoyl)lysine + [Acyl-carrier protein]

Function
Catalyzes the transfer of endogenously produced octanoic acid from octanoyl-acyl-carrier-protein onto the lipoyl domains of lipoate-dependent enzymes. Lipoyl-ACP can also act as a substrate although octanoyl-ACP is likely to be the physiological substrate.

Enzyme or complex: Lipoyl(octanoyl) transfersase (Putative lipoyltransferase 2, mitochondrial, lipt2, UniProt A0A1L8HBD3)